One subsystem of iIT341, a genome-scale metabolic model of Helicobacter pylori 26695: 3 reactions and 3 genes.

- 2 Hydrogen peroxide -> 2 H2O + O2 in the cytosol. Catalase (EC 1.11.1.21, 1.11.1.6), encoded by HP0875.
- 2 Ferrocytochrome c-553 + Hydrogen peroxide + 2 H+ -> 2 Ferricytochrome c-553 + 2 H2O in the cytosol. CCP (EC 1.11.1.5), encoded by HP1461.
- 2 H+ + 2 Superoxide anion -> Hydrogen peroxide + O2 in the cytosol. Superoxide dismutase (EC 1.15.1.1), encoded by HP0389.

Genes: HP0875, HP1461, HP0389

Subsystem: ROS Detoxification